7 reactions in ModelSEED biochemistry, ordered through shared intermediates.

1. RXN-8390.c (rxn24885): O2 + Palmitoyl-ACP + Donor-H2 <=> 2 H2O + Acceptor + Delta4-hexadecenoyl-ACPs. EC 1.14.99.-
2. RXN-8391.c (rxn24887): 2 H+ + Malonyl-acyl-carrierprotein- + Delta4-hexadecenoyl-ACPs <=> CO2 + ACP + 3-oxo-petroselinoyl-ACPs
3. RXN-9551.c (rxn25656): H2O + Petroselinoyl-ACPs <=> 2 H+ + Petroselinic acid + ACP. EC 3.1.2.14
4. 3-oxo-petroslinoyl-[acyl-carrier protein] reductase (rxn25657): NADP + R-3-hydroxypetroselinoyl-ACPs <=> NADPH + 3-oxo-petroselinoyl-ACPs. EC 1.1.1.100
5. 3-hydroxypetroselinoyl-[acyl-carrier protein] dehydratase (rxn25658): 2 H+ + R-3-hydroxypetroselinoyl-ACPs <=> H2O + Petrosel-2-enoyl-ACPs. EC 4.2.1.-
6. Petrosel-2-enoyl acyl-carrier-protein reductase (rxn25659): NADP + Petroselinoyl-ACPs <=> NADPH + H+ + Petrosel-2-enoyl-ACPs. EC 1.3.1.-
7. unnamed reaction (rxn46872): O2 + H+ + Palmitoyl-ACP + 2 Reduced-ferredoxins <=> 2 H2O + Delta4-hexadecenoyl-ACPs + 2 Oxidized-ferredoxins

The MetaCyc pathway above is petroselinate biosynthesis.
Classes: Unsaturated Fatty Acid Biosynthesis; Fatty Acid Biosynthesis; Fatty Acid and Lipid Biosynthesis